Organism: Cryptococcus deneoformans (strain JEC21 / ATCC MYA-565) (Cryptococcus neoformans var. neoformans serotype D)

Sub-pathway: AMP from IMP
Step 1 of 2: Adenylosuccinate synthetase, gene CNC04750, UniProt P0CQ34, EC 6.3.4.4
  IMP + L-aspartate + GTP = N(6)-(1,2-dicarboxyethyl)-AMP + GDP + phosphate + 2 H(+) [RHEA:15753]
  Cofactors: Mg(2+)
  Location: Cytoplasm
  Evidence for the pathway: by sequence model

Pathway: AMP biosynthesis via de novo pathway (purine metabolism) in Cryptococcus deneoformans (strain JEC21 / ATCC MYA-565) (Cryptococcus neoformans var. neoformans serotype D).
